Pathway figure: AC in vascular endothelium
Paper: Bioavailability and molecular activities of anthocyanins as modulators of endothelial function. Antonio Speciale, et al. Genes Nutr. 2014 Jul;9(4):404. PMC4169059, Fig. 2
Candidate Homo sapiens genes, from OCR of the figure and alias matching: SRC, CAV1, KEAP1, MT-CO2, VCAM1, ICAM1, NQO1

Caption: Effects of AC in vascular endothelium. Anthocyanins are potent inducers of the endothelial formation of NO involving different intracellular signaling pathways. Furthermore, AC are able to modulate pro-inflammatory pathway by inhibiting ROS and the redox-sensitive transcription factor NF-κB. Indirect mechanisms involved in ROS scavenging ability of AC could be also linked to acute activation of antioxidant and detoxifying enzymes modulated by Nrf2 transcription factor. ROS reactive oxygen species, PI3K phosphatidylinositol 3-kinase, MAPK mitogen-activated protein kinases, ERK1/2 extracellular regulated kinase 1 and 2, Akt protein kinase B, LDL-ox oxidized low density lipoprotein, TNF-a tumor necrosis factor a, eNOS endothelial NO synthase, NO nitric oxide, ER estrogen receptor, Cav-1 caveolin-1, sGC soluble guanylyl cyclase, GTP guanosine-5′-triphosphate, cGMP cyclic guanosine monophosphate, NQO1 NAD(P)H:quinone oxidoreductase-1, HO-1 heme oxygenase-1, KEAP1 kelch-like-ECH-associated protein 1, Nrf2 nuclear factor erythroid-2 (NF-E2)-related factor 2
